mns1 (ZFIN:ZDB-GENE-030521-42)
GO-CAM causal activity model. Organism: Danio rerio.

Annotated activities:
- mns1 has no recorded molecular function [no data found: GO_REF:0000015]
Other statements:
- mns1 (located in motile cilium) [direct assay: PMID 25139857]